# ImpL2
Organism: Drosophila melanogaster
Protein name: Neural/ectodermal development factor IMP-L2

Receptors in cell-cell communication lists:
1. ImpL2 (Neural/ectodermal development factor IMP-L2): listed by FlyPhoneDB2; other; high rank; annotation